Target: MAPRE3
Organism: Homo sapiens
Identifier: Q9UPY8
Protein name: Microtubule-associated protein RP/EB family member 3

Regulation collected from pathway and interaction resources:
1. AURKB (Aurora kinase B) activates MAPRE3 [PhosphoSite, RLIMS-P, SIGNOR, iPTMnet; PMID 19696028, 23712260]
2. AURKA (Aurora kinase A) activates MAPRE3 [PhosphoSite, RLIMS-P, SIGNOR, iPTMnet; PMID 19696028]
3. Phosphorylation at Ser176 by AURKA [PhosphoSite, RLIMS-P, SIGNOR; PMID 19696028]; AURKB [PhosphoSite, RLIMS-P, SIGNOR; PMID 23712260]
4. Binding partners, no direction known: APC2 [HPRD, IntAct, MPPI; PMID 10644998]; GAS2L2 [HINT, HuRI, IntAct; PMID 33961781, 32296183]; LMO2 [HPRD, HuRI, IntAct, SPIKE; PMID 16189514, 21516116, 25416956]; MAPRE1 [HINT, HuRI, IntAct; PMID 22119847, 23001180, 29997244, 30217970, 33961781, 35271311, 25416956, 27107012, 31515488, 32296183, 32814053]; MAPRE2 [HINT, HPRD, HuRI, IntAct, SPIKE; PMID 30217970, 33961781, 16189514, 31515488, 32296183]; MAPRE3 [HuRI, IntAct; PMID 27107012, 32296183]; RAB1A [HPRD, SPIKE; PMID 16169070]; SDCBP [HuRI, IntAct; PMID 25416956, 32296183]; SIAH1 [HINT, HuRI; PMID 19696028]; TROAP [HINT, HuRI, IntAct; PMID 33961781, 21516116, 25416956, 32296183]; TXN2 [HuRI, IntAct; PMID 25416956, 32296183]

Intercellular roles and location: intracellular